Regulator: FOXQ1 (forkhead box Q1)
Species: Homo sapiens
Database: CollecTRI2
Regulator class: DNA-binding transcription factor
Content: signed links from curated resources and from text mining of abstracts (ExTRI2); counts in brackets are statements of an increase or a decrease

Activated targets (39):
- AKT1 (AKT serine/threonine kinase 1): ExTRI2; PMID 35633908
- BCL11A (BCL11 transcription factor A): ExTRI2, TRRUST (3 up, 0 down); PMID 20145154, 27573292
- CCL2 (C-C motif chemokine ligand 2): ExTRI2; PMID 36841801
- CCND1 (cyclin D1): ExTRI2; PMID 38062011
- CDK5 (cyclin dependent kinase 5): ExTRI2; PMID 33408612
- CDKN1A (cyclin dependent kinase inhibitor 1A): ExTRI2, NTNU Curated (3 up, 0 down); PMID 20145154
- CTNNB1 (catenin beta 1): ExTRI2 (2 up, 0 down); PMID 35183223, 36958694
- CXCR4 (C-X-C motif chemokine receptor 4): ExTRI2; PMID 37265428
- EGFR (epidermal growth factor receptor): ExTRI2; PMID 33875643, 35633908
- EPCAM (epithelial cell adhesion molecule): ExTRI2; PMID 24719318
- FGFBP1 (fibroblast growth factor binding protein 1): ExTRI2 (2 up, 0 down); PMID 25704764
- FOXP1 (forkhead box P1): ExTRI2; PMID 24211718, 29262329
- HBEGF (heparin binding EGF like growth factor): ExTRI2; PMID 35633908
- KRAS (KRas proto-oncogene, GTPase): ExTRI2; PMID 35633908
- LAMA4 (laminin subunit alpha 4): ExTRI2; PMID 25866923
- LDHA (lactate dehydrogenase A): ExTRI2 (3 up, 1 down); PMID 37875474, 36575252, 34091745
- METTL3 (methyltransferase 3, N6-adenosine-methyltransferase complex catalytic subunit): ExTRI2; PMID 36958694
- MITF (melanocyte inducing transcription factor): ExTRI2; PMID 29463842
- MMP2 (matrix metallopeptidase 2): ExTRI2; PMID 31897182, 38062011
- MUC5AC (mucin 5AC, oligomeric mucus/gel-forming): ExTRI2 (3 up, 0 down); PMID 18558092
- MYC (MYC proto-oncogene, bHLH transcription factor): ExTRI2; PMID 36457036
- NDUFS1 (NADH:ubiquinone oxidoreductase core subunit S1): ExTRI2; PMID 34939230
- NDUFS2 (NADH:ubiquinone oxidoreductase core subunit S2): ExTRI2; PMID 34939230
- PC (pyruvate carboxylase): ExTRI2; PMID 34939230
- PTGS2 (prostaglandin-endoperoxide synthase 2): ExTRI2; PMID 33408612
- RSPO2 (R-spondin 2): ExTRI2, TRRUST (2 up, 0 down); PMID 20145154
- SIRT1 (sirtuin 1): ExTRI2 (7 up, 0 down); PMID 28726780, 35183223, 29500491
- SLC16A1 (solute carrier family 16 member 1): ExTRI2; PMID 35512572
- SLC7A11 (solute carrier family 7 member 11): ExTRI2; PMID 37591453
- SNAI1 (snail family transcriptional repressor 1): ExTRI2 (4 up, 0 down); PMID 36183845, 27109028, 24719318
- SOX12 (SRY-box transcription factor 12): ExTRI2 (2 up, 0 down); PMID 25704764
- TGFB1 (transforming growth factor beta 1): ExTRI2 (2 up, 1 down); PMID 25287361, 26858166
- TWIST1 (twist family bHLH transcription factor 1): ExTRI2, TRRUST (3 up, 0 down); PMID 23723077, 25502837, 25704764
- VCAN (versican): NTNU Curated; PMID 24005989
- VEGFA (vascular endothelial growth factor A): ExTRI2, TRRUST (2 up, 0 down); PMID 20145154, 31897182, 32754922
- VIM (vimentin): ExTRI2 (2 up, 0 down); PMID 27109028, 23403865
- WNT3A (Wnt family member 3A): ExTRI2, TRRUST (2 up, 0 down); PMID 20145154
- ZEB2 (zinc finger E-box binding homeobox 2): ExTRI2, NTNU Curated (5 up, 0 down); PMID 24005989, 25502837
- ZHX2 (zinc fingers and homeoboxes 2): ExTRI2; PMID 35633908

Repressed targets (26):
- ALDH1A1 (aldehyde dehydrogenase 1 family member A1): ExTRI2 (1 up, 1 down); PMID 27129776
- ATG16L1 (autophagy related 16 like 1): ExTRI2; PMID 37265428
- ATG4B (autophagy related 4B cysteine peptidase): ExTRI2 (1 up, 1 down); PMID 37265428
- BAX (BCL2 associated X, apoptosis regulator): ExTRI2; PMID 35036054
- BCL2 (BCL2 apoptosis regulator): ExTRI2; PMID 35036054
- BCL2L1 (BCL2 like 1): ExTRI2 (1 up, 1 down); PMID 38062011, 37265428
- CDH1 (cadherin 1): ExTRI2, TRRUST, NTNU Curated (0 up, 10 down); PMID 23403865, 21285253, 32754922, 26349968, 25287361, 27109028, 21346143, 20717954
- CDH2 (cadherin 2): ExTRI2 (0 up, 2 down); PMID 32754922, 25287361, 29463842, 28930679
- CDK6 (cyclin dependent kinase 6): ExTRI2; PMID 28559972
- CLDN11 (claudin 11): ExTRI2; PMID 29203829
- CXCL8 (C-X-C motif chemokine ligand 8): ExTRI2 (1 up, 1 down); PMID 32754922, 33509807, 28726780
- DACH1 (dachshund family transcription factor 1): ExTRI2; PMID 27129776
- DRAM1 (DNA damage regulated autophagy modulator 1): ExTRI2; PMID 37265428
- IL6 (interleukin 6): ExTRI2; PMID 28726780
- MAPK3 (mitogen-activated protein kinase 3): ExTRI2; PMID 28559972
- MDM2 (MDM2 proto-oncogene): ExTRI2 (1 up, 1 down); PMID 27573292
- MTOR (mechanistic target of rapamycin kinase): ExTRI2; PMID 28559972
- MYLK (myosin light chain kinase): ExTRI2, SIGNOR, GEREDB, NTNU Curated (0 up, 8 down); PMID 10896677, 23946491
- NRXN3 (neurexin 3): NTNU Curated; PMID 23383267
- ODC1 (ornithine decarboxylase 1): ExTRI2 (1 up, 1 down); PMID 36457036
- PLXNC1 (plexin C1): ExTRI2; PMID 29203829
- PTK2 (protein tyrosine kinase 2): ExTRI2; PMID 28559972
- SIRT4 (sirtuin 4): ExTRI2 (1 up, 3 down); PMID 36753399, 37516739
- TAGLN (transgelin): ExTRI2, GOA (0 up, 2 down); PMID 10896677
- TNF (tumor necrosis factor): ExTRI2 (1 up, 1 down); PMID 29203829, 37265428
- ULK2 (unc-51 like autophagy activating kinase 2): ExTRI2; PMID 37265428

Targets with no sign in the literature, given a positive sign by the database's default rules (10):
- FOXF1 (forkhead box F1): ExTRI2; PMID 33898467
- SPON1 (spondin 1): ExTRI2; PMID 33898467
- FN1 (fibronectin 1): ExTRI2; PMID 32754922
- NRG1 (neuregulin 1): ExTRI2; PMID 29945296
- SHOX2 (SHOX homeobox 2): ExTRI2; PMID 33898467
- FOXF2 (forkhead box F2): ExTRI2; PMID 30807702
- NDUFV1 (NADH:ubiquinone oxidoreductase core subunit V1): ExTRI2; PMID 34939230
- IL1A (interleukin 1 alpha): ExTRI2; PMID 32754922
- TRIB1 (tribbles pseudokinase 1): ExTRI2; PMID 29945296
- DDR2 (discoidin domain receptor tyrosine kinase 2): ExTRI2; PMID 36713812
